Kinetic measurements of one enzymatic reaction
Aeropyrum pernix: cystathionine beta-synthase (EC 4.2.1.22).
  - forward direction; rate law Michaelis-Menten; recombinant; pH 8.5, 70 °C; concentration(unknown compound) 0.1 mg/ml, concentration(Sulfide) 0.002 M, kcat 0.56 s^-1, concentration(L-Serine) 0.005 to 0.12 M, Km(L-Serine) 0.031 M
  - forward direction; rate law Michaelis-Menten; recombinant; pH 8.5, 70 °C; Km(Sulfide) 0 to 0.0002 M, concentration(L-Serine) 0.1 M, kcat 0.56 s^-1, concentration(unknown compound) 0.1 mg/ml, concentration(Sulfide) 0.0002 to 0.002 M
Trypanosoma cruzi: cystathionine beta-synthase (EC 4.2.1.22), CBS6 (Q9BKB2), CBS5 (Q9BH24). Source: Characterization of transsulfuration and cysteine biosynthetic pathways in the protozoan hemoflagellate, Trypanosoma cruzi. Isolation and molecular characterization of cystathionine beta-synthase and serine acetyltransferase from Trypanosoma (PMID 11106665).
  - forward direction; tissue epimastigote; recombinant; Km(L-Serine) 0.0011 ± 0.0002 M, Km(Sulfide) 0.0031 ± 0.0002 M, specific enz. activity 7.633e-05 ± 1.417e-05 katal g^-1

Reaction: L-Serine + Sulfide <-> H2O + L-Cysteine (SABIO-RK)